Drug: Oxybutynin (USAN/INN)
KEGG drug D00465
Also called: Anturol (TN); Oxytrol (TN)

## Properties
* Formula: C22H31NO3
* Exact mass: 357.2304
* Mol weight: 357.49

## Efficacy
* Antipollakisuria, Overactive bladder agent, Muscarinic acetylcholine receptor antagonist

## Pathways of the targets
* Calcium signaling pathway (hsa04020)
* Neuroactive ligand-receptor interaction (hsa04080)
* Cholinergic synapse (hsa04725)

## Metabolism
* Enzyme: CYP3A4, CYP3A5

## Class
* Neuropsychiatric agent
* DG01491  Muscarinic cholinergic receptor antagonist
* Metabolizing enzyme substrate
* DG01633  CYP3A/CYP3A4 substrate
* DG02913  CYP3A4 substrate
* DG02925  CYP3A5 substrate

## Classification
* Anatomical Therapeutic Chemical (ATC) classification > G GENITO URINARY SYSTEM AND SEX HORMONES > G04 UROLOGICALS > G04B UROLOGICALS > G04BD Drugs for urinary frequency and incontinence > G04BD04 Oxybutynin
* USP drug classification > Genitourinary Agents > Antispasmodics, Urinary > Cholinergic Muscarinic Antagonists > Oxybutynin
* Drug groups > Neuropsychiatric agent > DG01491  Muscarinic cholinergic receptor antagonist > DG00478  Oxybutynin
* Drug groups > Metabolizing enzyme substrate > DG01633  CYP3A/CYP3A4 substrate > DG02913  CYP3A4 substrate > DG00478  Oxybutynin
* Drug groups > Metabolizing enzyme substrate > DG02925  CYP3A5 substrate > DG00478  Oxybutynin
* Target-based classification of drugs > G Protein-coupled receptors > Rhodopsin family > Acetylcholine (muscarinic) > CHRM
* New drug approvals in Europe [br08329.html] > European public assessment reports (EPAR) authorised medicine
* Drug metabolizing enzymes and transporters [br08309.html] > Drug metabolizing enzymes
* Rx-to-OTC switch list in the USA [br08315.html]

## Comment
* Same as: C07360
* ATC code: G04BD04
* Chemical structure group: DG00478
* Product (DG00478): D00465<US> D00722<JP/US>

## Cross-references
* CAS: 5633-20-5
* PubChem: 7847531
* LigandBox: D00465
* NIKKAJI: J8.038A
